Pathway figure: The catecholamine biosynthetic pathway in an adrenomedullary chromaffin cell or a pheochromocytoma cell
Paper: Intricacies of the Molecular Machinery of Catecholamine Biosynthesis and Secretion by Chromaffin Cells of the Normal Adrenal Medulla and in Pheochromocytoma and Paraganglioma. Annika M.A. Berends, et al. Cancers (Basel). 2019 Aug;11(8):1121. PMC6721535, F1
Possible Homo sapiens genes, matched automatically to the figure's text: VIT, DBH, LAT, PNMT, TH

Caption: The catecholamine biosynthetic pathway in an adrenomedullary chromaffin cell or a pheochromocytoma cell. Norepinephrine and epinephrine are stored in separate chromaffin storage vesicles. Abbreviations: LAT: L-type amino acid transporter; TH: tyrosine hydroxylase; L-DOPA: L-3,4-dihydroxyphenylalanine; AADC: aromatic L-amino acid decarboxylase; DBH: dopamine β-hydroxylase; PNMT: phenylethanolamine-N-methyltransferase; BH4: tetrahydrobiopterin; 02: molecular oxygen; VitB6: pyridoxalphosphate; VitC: ascorbate; VMAT: vesicular monoamine transporters; GR: glucocorticoid receptor.
